Menaquinone biosynthesis in Rickettsia bellii (strain RML369-C)

Class: Quinol/quinone metabolism

Sub-pathway: menaquinol from 1,4-dihydroxy-2-naphthoate
Step 2 of 2: Ubiquinone/menaquinone biosynthesis C-methyltransferase UbiE, gene ubiE (RBE_0248), UniProt Q1RJY5, EC 2.1.1.163, 2.1.1.201
  a 2-demethylmenaquinol + S-adenosyl-L-methionine = a menaquinol + S-adenosyl-L-homocysteine + H(+) [RHEA:42640]
  a 2-methoxy-6-(all-trans-polyprenyl)benzene-1,4-diol + S-adenosyl-L-methionine = a 5-methoxy-2-methyl-3-(all-trans-polyprenyl)benzene-1,4-diol + S-adenosyl-L-homocysteine + H(+) [RHEA:28286]
  Evidence for the pathway: by sequence model
